Automatic matches of the figure's words to Homo sapiens gene names (unchecked): LRP5, LRP6, APC, ROR2, RYK, CTNNB1, CCND1, LEF1, RHOA

Caption: High glucose in diabetes enhances Wnt-stimulated nuclear accumulation of β-catenin. The concurrent presence of both WNT and high glucose is required to express WNT target genes (Left panel), contributing to tumorigenesis. Increased expression of Wnt5a in obesity increases IL-6 levels, activates the JNK pathway, which is involved in the progression of insulin resistance, and regulates cytoskeleton remodeling exploited by the cancer cells to sustain their proliferation (Right panel)
Paper: Integrating the metabolic and molecular circuits in diabetes, obesity and cancer: a comprehensive review. Shrikirti Anand, et al. Discov Oncol. 2024 Dec;15(NA). PMC11655924, F3
Pathway figure: High glucose in diabetes enhances Wnt-stimulated nuclear accumulation of Beta-catenin
